Possible Homo sapiens genes, matched automatically to the figure's text: PIK3R4, PIK3R5, TGFB1, PIK3CA, PIK3CG, PIK3R6, AKT3, SMAD1, TGFB3, SMAD9, AKT2, AKT1, SMAD7, PTEN, SMAD4, PIK3R3, PIK3CB, SMAD2, SMAD3, PIK3CD, SMAD6, TGFB2, SMAD5

Caption: The role of PPARγ in the pathogenesis of fibrosis. PTEN induction by PPARγ inhibits the PI3K/Akt pathway downregulating transcription factor Zf9, an inducer of TGFβ. Resulting decrease of TGFβ signaling leads to a decrease of collagen production. UPS regulates all these pathways (not shown).
Paper: Peroxisome Proliferator-Activated Receptor Gamma and Regulations by the Ubiquitin-Proteasome System in Pancreatic Cancer. Athina Stravodimou, et al. PPAR Res. 2012;2012:367450. PMC3459232, F6
Pathway figure: PPARG in the pathogenesis of fibrosis
